Text mining of the figure suggests these Homo sapiens genes: BTN3A1, KLHL27, ABCA1, MTOR

Caption: (a): Mevalonate (Mev) pathway of untreated DC generates isoprenoids (IPP: red circles; FPP/GGPP: yellow circles) and cholesterol (blue circles). Ras is prenylated in untreated DC (Ras-GTP) and causes the activation of the PI3K/Akt/mTOR signalling pathway and suppression of LXRα transcriptional activity. ABCA1 and apoA-I expression is finalized to tune the intracellular concentrations of cholesterol and other mevalonate pathway metabolites that were generated in physiological conditions. The supernatant obtained from untreated DC is unable to induce the proliferation of Vγ9Vδ2 T cells as extracellular IPP concentrations are below a critical threshold. (b) Farnesyl pyrophosphate synthase (FPPS) is inhibited in ZA-treated DC, which causes intracellular IPP accumulation (red circles), and isoprenoid (yellow circles) and cholesterol (blue circles) deprivation. Intracellular IPP induces LXRα nuclear translocation (a), which enhances Abca1 and apoA-1 gene transcription and upregulation of ABCA1 and apoA-I expression. Isoprenoid deprivation concurrently causes Ras deprenylation (Ras), which relieves the inhibition operated by the PI3K/Akt/mTOR pathway on LXRα nuclear translocation (b). Thus, two mechanisms are operative in ZA-treated DC, which causes upregulation of ABCA1 and apoA-1 expression and extracellular IPP and apoA-I release. The supernatant from ZA-treated DC contains sufficient amounts of IPP and apoA-I to induce the activation of Vγ9Vδ2 T cells. The question mark in the right panel indicates that the mechanisms by which soluble IPP released in the supernatant from ZA-treated DC induces Vγ9Vδ2 T cell activation remain to be elucidated.
Paper: The ATP-binding cassette transporter A1 regulates phosphoantigen release and Vγ9Vδ2 T cell activation by dendritic cells. Barbara Castella, et al. Nat Commun. 2017;8:15663. PMC5465356, Figure 8
Pathway figure: ATP-binding cassette transporter A1 regulates phosphoantigen release and VG9VD2 T cell activation by dendritic cells
